One lipid class (a kind of alpha-L-fucosyl-(1->2)-beta-D-galactosyl-(1->3)-N-acetyl-beta-D-galactosaminyl-(1->4)-[alpha-N-acetylneuraminosyl-(2->8)-alpha-N-acetylneuraminosyl-(2->3)]-beta-D-galactosyl-(1->4)-beta-D-glucosyl-(11')-ceramide), from SwissLipids.
SMILES: [C@@]1(O[C@]([C@@H]([C@H](C1)O)NC(C)=O)([C@@H]([C@@H](CO)O)O)[H])(C([O-])=O)O[C@@H]([C@H]([C@@]2(O[C@](C[C@H](O)[C@H]2NC(=O)C)(C([O-])=O)O[C@H]3[C@H]([C@H](O[C@H]([C@@H]3O)O[C@@H]4[C@H](O[C@H]([C@@H]([C@H]4O)O)OC[C@@H]([C@@H]([C@@H](CCCCCCCCCCCCCC)O)O)NC(=O)*)CO)CO)O[C@H]5[C@@H]([C@H]([C@H]([C@H](O5)CO)O)O[C@@H]6O[C@@H]([C@@H]([C@@H]([C@H]6O[C@@H]7O[C@H]([C@H]([C@H]([C@@H]7O)O)O)C)O)O)CO)NC(C)=O)[H])O)CO

Name of this entry: Ganglioside Fuc-GD1b(t18:0).